# NtcB regulon

Organism: Synechococcus elongatus PCC 7942
Source: RegPrecise 3
Regulator type: Transcription factor
Regulation mode: activator (repressor)
Size: 10 genes in 3 operons
Method: comparative genomics reconstruction; positions are relative to the first gene's start codon

Regulated operons:
- nirA-nrtA-nrtB-nrtC-nrtD-narB. Site: TTGCAGAACATGCAT at -109 (score 4.3). Genes: nirA (Synpcc7942_1240): ferredoxin--nitrite reductase; nrtA (Synpcc7942_1239): nitrate/nitrite ABC transport system, substrate-binding protein; nrtB (Synpcc7942_1238): nitrate/nitrite ABC transport system, permease protein; nrtC (Synpcc7942_1237): nitrate/nitrite ABC transport system, ATP-binding protein; nrtD (Synpcc7942_1236): nitrate/nitrite ABC transport system, ATP-binding protein; narB (Synpcc7942_1235): nitrate reductase.
- Synpcc7942_1241-ntcB. Site: ATGCATGTTCTGCAA at -192 (score 4.3). Genes: Synpcc7942_1241: nitrite reductase related protein; ntcB (Synpcc7942_1242): nitrogen assimilation transcriptional activator NtcB.
- psbL-psbJ. Site: ATGCAATTCATTCAA at -33 (score 4). Genes: psbL (Synpcc7942_1175): photosystem II protein L; psbJ (Synpcc7942_1174): photosystem II protein J.

Biological process: Nitrogen assimilation
Effector: Nitrite
Regulator family: LysR
Regulator locus tag: Synpcc7942_1242
Regulog: NtcB - Cyanobacteria
